Reaction: 50 CMP (MNXM1103302) + Cardiolipin (MNXM731150) = Phosphatidylglycerol (MNXM725992) + CDP-diacylglycerol (MNXM732256)
Not balanced or not checked.
Compounds:
- CMP (MNXM1103302; chebi:60377), C9H12N3O8P, charge -2, SMILES NC1=NC(=O)N([C@@H]2O[C@H](COP(=O)([O-])[O-])[C@@H](O)[C@H]2O)C=C1
- Cardiolipin (MNXM731150; seedM:cpd12801), C13H16O17P2*4, charge -2, SMILES [*]C(=O)OC[C@H](COP(=O)([O-])OCC(O)COP(=O)([O-])OC[C@@H](COC([*])=O)OC([*])=O)OC([*])=O
- Phosphatidylglycerol (MNXM725992; seedM:cpd11652), C8H12O10P*2, charge -1, SMILES [*]C(=O)OC[C@H](COP(=O)([O-])OC[C@@H](O)CO)OC([*])=O
- CDP-diacylglycerol (MNXM732256; seedM:cpd11427), C14H17N3O15P2*2, charge -2, SMILES [*]C(=O)OC[C@H](COP(=O)([O-])OP(=O)([O-])OC[C@H]1O[C@@H](N2C=CC(N)=NC2=O)[C@H](O)[C@@H]1O)OC([*])=O

The same reaction in each source database:
- ModelSEED: 0.02 CDP-diacylglycerol + 0.02 Phosphatidylglycerol = CMP + H+ + 0.02 Cardiolipin

Names: cardiolipin synthetase; CLPNS_PA

Source identifiers: ModelSEED rxn13817
MetaNetX MNXR144880
